Relations of Homo sapiens SUPT7L in Comparative Toxicogenomics Database, through Pathway Commons

SUPT7L is affected by FR900359 [PMID 37730182]; N(alpha)-methyl-L-tryptophan [PMID 31054353]; Selenium [PMID 19244175]; bisphenol A [PMID 25047013]; caffeine [PMID 35688186]; ethyl methanesulfonate [PMID 23649840]; formaldehyde [PMID 23649840]; methyl methanesulfonate [PMID 23649840]; paracetamol [PMID 22230336]; urethane [PMID 28818685]; valproic acid [PMID 25979313].